TMSB4Y (thymosin beta 4, Y-linked)
Signalling relations curated in SPIKE. Organism: Homo sapiens.

Interacts with: EWSR1 (IP) [PMID 16189514, 16713569]